iML1515: Methionine Metabolism
Organism: Escherichia coli str. K-12 substr. MG1655
19 reactions and 20 genes.

1. Homoserine O-succinyltransferase (HSST), EC 2.3.1.46
   L-Homoserine + Succinyl-CoA => CoA + O-Succinyl-L-homoserine  (cytosol)
   Genes: metA
   Rhea 22010, 22011; KEGG R01777; MetaNetX MNXR100741

2. O-succinylhomoserine lyase (L-cysteine) (SHSL1), EC 2.5.1.48
   L-Cysteine + O-Succinyl-L-homoserine => L-Cystathionine + H+ + Succinate  (cytosol)
   Genes: metB
   Rhea 20398, 20399; KEGG R03260; MetaNetX MNXR104380

3. Cystathionine b-lyase (CYSTL), EC 4.4.1.8
   L-Cystathionine + H2O => L-Homocysteine + Ammonium + Pyruvate  (cytosol)
   Genes: metC or malY
   Rhea 13967, 13965; KEGG R01286; MetaNetX MNXR96469

4. Homocysteine S-methyltransferase (HCYSMT), EC 2.1.1.10
   S-Adenosyl-L-methionine + L-Homocysteine => S-Adenosyl-L-homocysteine + H+ + L-Methionine  (cytosol)
   Genes: mmuM
   Rhea 21820, 21823; KEGG R00650; MetaNetX MNXR100577

5. S-adenosylhomocysteine nucleosidase (AHCYSNS), EC 3.2.2.9
   S-Adenosyl-L-homocysteine + H2O => Adenine + S-Ribosyl-L-homocysteine  (cytosol)
   Genes: mtn
   Rhea 17806, 17808; KEGG R00194; MetaNetX MNXR95625

6. S-ribosylhomocysteine cleavage enzyme (RHCCE), EC 4.4.1.21
   S-Ribosyl-L-homocysteine => 4,5-dihydroxy-2,3-pentanedione + L-Homocysteine  (cytosol)
   Genes: luxS
   Rhea 17754, 17753; KEGG R01291; MetaNetX MNXR104026

7. Autoinducer-2 kinase (AI2K)
   ATP + 4,5-dihydroxy-2,3-pentanedione => ADP + (4S)-4-hydroxy-5-phosphonooxypentane-2,3-dione + H+  (cytosol)
   Genes: lsrK

8. Phospho-AI-2 isomerase (PAI2I)
   (4S)-4-hydroxy-5-phosphonooxypentane-2,3-dione => 3-hydroxy-5-phosphonooxypentane-2,4-dione  (cytosol)
   Genes: lsrG

9. 3-hydroxy-2,4-pentadione 5-phosphate thiolase (PAI2T)
   CoA + 3-hydroxy-5-phosphonooxypentane-2,4-dione => Acetyl-CoA + Dihydroxyacetone phosphate  (cytosol)
   Genes: lsrF

10. L-amino acid N-acyltransferase (METNA)
   Acetyl-CoA + L-Methionine <=> N-Acetylmethionine + CoA + H+  (cytosol)
   Genes: mnaT

11. 4,5-dihydroxy-2,3-pentanedione cyclization (spontaneous) (DHPTDCs2)
   4,5-dihydroxy-2,3-pentanedione => (2R,4S)-2-methyl-2,4-dihydroxydihydrofuran-3-one  (cytosol)
   Genes: none (spontaneous)
   Rhea 35157, 35158; MetaNetX MNXR97442

12. (2R,4S)-2-methyl-2,3,3,4-tetrahydroxytetrahydrofuran synthesis (spontaneous) (MTHTHFSs)
   H2O + (2R,4S)-2-methyl-2,4-dihydroxydihydrofuran-3-one => (2R,4S)-2-methyl-2,3,3,4-tetrahydroxytetrahydrofuran  (cytosol)
   Genes: none (spontaneous)
   Rhea 35161, 35162; MetaNetX MNXR101756

13. Methionine synthase (METS), EC 2.1.1.13
   5-Methyltetrahydrofolate + L-Homocysteine => H+ + L-Methionine + 5,6,7,8-Tetrahydrofolate  (cytosol)
   Genes: metH or metE
   Rhea 11173, 11175; KEGG R00946; MetaNetX MNXR101481

14. Methionine adenosyltransferase (METAT), EC 2.5.1.6
   ATP + H2O + L-Methionine => S-Adenosyl-L-methionine + Phosphate + Diphosphate  (cytosol)
   Genes: metK
   Rhea 21082, 21081; KEGG R00177; MetaNetX MNXR101407

15. Methionine oxidation (spontaneous) (METOX1s)
   Hydrogen peroxide + L-Methionine => H2O + L-Methionine Sulfoxide  (cytosol)
   Genes: none (spontaneous)
   MetaNetX MNXR101479

16. L-methionine-S-oxide reductase (METSOXR1), EC 1.8.4.14, 1.8.4.13
   L-Methionine Sulfoxide + Reduced thioredoxin => H2O + L-Methionine + Oxidized thioredoxin  (cytosol)
   Genes: (trxC and msrA) or (trxA and msrA) or (bisC and trxC) or (bisC and trxA)
   KEGG R02025; MetaNetX MNXR101484

17. Methionine oxidation 2 (spontaneous) (METOX2s)
   Hydrogen peroxide + L-Methionine => H2O + L-methionine-R-sulfoxide  (cytosol)
   Genes: none (spontaneous)
   MetaNetX MNXR138590

18. L-methionine-R-sulfoxide reductase (METSOXR2), EC 1.8.4.14
   L-methionine-R-sulfoxide + Reduced thioredoxin => H2O + L-Methionine + Oxidized thioredoxin  (cytosol)
   Genes: (trxC and msrB) or (trxA and msrB) or (msrC and trxA) or (msrC and trxC)
   KEGG R07608; MetaNetX MNXR138594

19. Homocysteine Methyltransferase (HCYSMT2), EC 2.1.1.10
   L-Homocysteine + S-Methyl-L-methionine => H+ + 2 L-Methionine  (cytosol)
   Genes: mmuM
   Rhea 26339, 26337; KEGG R11063; MetaNetX MNXR100578

Genes: mmuM, metA, luxS, metK, mtn, metC, malY, metB, metH, metE, trxC, msrA, trxA, bisC, msrB, msrC, lsrK, lsrG, mnaT, lsrF